# glycerol-1-phosphatase
KEGG ortholog K06117
EC: 3.1.3.21

## Reactions catalysed
* sn-Glycerol 3-phosphate + H2O <=> Glycerol + Orthophosphate (R00841)

## Pathways
* Glycerolipid metabolism (map00561)
* Metabolic pathways (map01100)
* Biosynthesis of secondary metabolites (map01110)

## Functional classification
* Enzymes > 3. Hydrolases > 3.1  Acting on ester bonds > 3.1.3  Phosphoric-monoester hydrolases > 3.1.3.21  glycerol-1-phosphatase

## Genes in model organisms
* Mycobacterium tuberculosis H37Rv: Rv1692

## Cross-references
* COG: COG0647
* GO: 0000121

## References
* Larrouy-Maumus G et al. Discovery of a glycerol 3-phosphate phosphatase reveals glycerophospholipid polar head recycling in Mycobacterium tuberculosis. Proc Natl Acad Sci U S A 110:11320-5 (2013) PMID:23801751
